MNXR113938: S-adenosyl-L-methionine:tRNA(Phe) (4-demethylwyosine37-C7)-[(3S)-3-amino-3-carboxypropyl]transferase

Reaction: S-methyl-5'-thioadenosine + 7-[(3S)-3-Amino-3-carboxypropyl]-4-demethylwyosine in tRNA(Phe) + H(+) = S-adenosyl-L-methionine + 4-Demethylwyosine in tRNA(Phe)
Mass and charge balanced.
Compounds:
- S-methyl-5'-thioadenosine (MNXM1101977; chebi:17509), C11H15N5O3S, charge 0, SMILES CSC[C@H]1O[C@@H](N2C=NC3=C2N=CN=C3N)[C@H](O)[C@@H]1O
- 7-[(3S)-3-Amino-3-carboxypropyl]-4-demethylwyosine in tRNA(Phe) (MNXM147876; keggC:C20652), C27H39N6O22P3*2, charge 0, SMILES [*][C@@H]1O[C@H](COP(=O)(O)O[C@H]2[C@@H](O)[C@H](N3C=NC4=C3NC3=NC(C)=C(CC[C@H](N)C(=O)O)N3C4=O)O[C@@H]2COP(=O)(O)O[C@H]2[C@@H](O)[C@H]([*])O[C@@H]2COP(=O)(O)O)[C@@H](O)[C@H]1O
- H(+) (MNXM1; mnx:PROTON), H, charge 1, SMILES [H+]
- S-adenosyl-L-methionine (MNXM1363767; chebi:59789), C15H23N6O5S, charge 1, SMILES C[S+](CC[C@H]([NH3+])C(=O)[O-])C[C@H]1O[C@@H](N2C=NC3=C2N=CN=C3N)[C@H](O)[C@@H]1O
- 4-Demethylwyosine in tRNA(Phe) (MNXM147824; keggC:C20691), C23H32N5O20P3*2, charge 0, SMILES [*][C@@H]1O[C@H](COP(=O)(O)O[C@H]2[C@@H](O)[C@H](N3C=NC4=C3NC3=NC(C)=CN3C4=O)O[C@@H]2COP(=O)(O)O[C@H]2[C@@H](O)[C@H]([*])O[C@@H]2COP(=O)(O)O)[C@@H](O)[C@H]1O
EC numbers: 2.5.1.114 (tRNA(Phe) (4-demethylwyosine(37)-C(7)) aminocarboxypropyltransferase)

The same reaction in each source database:
- KEGG R10611 (S-adenosyl-L-methionine:tRNA(Phe) (4-demethylwyosine37-C7)-[(3S)-3-amino-3-carboxypropyl]transferase): S-Adenosyl-L-methionine + 4-Demethylwyosine in tRNA(Phe) <=> 5'-Methylthioadenosine + 7-[(3S)-3-Amino-3-carboxypropyl]-4-demethylwyosine in tRNA(Phe)
